glpP regulon
Bacillus subtilis subsp. subtilis str. 168, Abasy Atlas

Regulator gene: BSU09270, sn-glycerol-3-phosphate responding transcription antiterminator

Activated targets (5):
- glpD (BSU09300), aerobic glycerol-3-phosphate dehydrogenase: weak evidence
- glpF (BSU09280), glycerol uptake facilitator protein: weak evidence
- glpQ (BSU02130), glycerophosphoryl diester phosphodiesterase: weak evidence
- glpK (BSU09290), glycerol kinase: weak evidence
- glpT (BSU02140), glycerol-3-phosphate transporter: weak evidence
